RHEA:45552: N-tetradecanoyl-1,2-di-(9Z-octadecenoyl)-sn-glycero-3-phosphoethanolamine + H2O = N-tetradecanoylethanolamine + 1,2-di-(9Z-octadecenoyl)-sn-glycero-3-phosphate + H(+)

Left side:
- N-tetradecanoyl-1,2-di-(9Z-octadecenoyl)-sn-glycero-3-phosphoethanolamine [N-myristoyl-1,2-dioleoyl-sn-glycero-3-phosphoethanolamine(1−)]: CHEBI:85293; formula C55H103NO9P, charge -1; SMILES CCCCCCCC/C=C\CCCCCCCC(=O)OC[C@H](COP(=O)([O-])OCCNC(=O)CCCCCCCCCCCCC)OC(=O)CCCCCCC/C=C\CCCCCCCC
- H2O [water]: CHEBI:15377; formula H2O, charge 0; SMILES O
Right side:
- N-tetradecanoylethanolamine [N-(tetradecanoyl)ethanolamine]: CHEBI:85262; formula C16H33NO2, charge 0; SMILES CCCCCCCCCCCCCC(=O)NCCO
- 1,2-di-(9Z-octadecenoyl)-sn-glycero-3-phosphate [1,2-dioleoyl-sn-glycero-3-phosphate(2−)]: CHEBI:74546; formula C39H71O8P, charge -2; SMILES CCCCCCCC/C=C\CCCCCCCC(=O)OC[C@H](COP(=O)([O-])[O-])OC(=O)CCCCCCC/C=C\CCCCCCCC
- H(+) [hydron]: CHEBI:15378; formula H, charge 1; SMILES [H+]
Reaction SMILES (left to right): CCCCCCCC/C=C\CCCCCCCC(=O)OC[C@H](COP(=O)([O-])OCCNC(=O)CCCCCCCCCCCCC)OC(=O)CCCCCCC/C=C\CCCCCCCC.[H]O[H]>>CCCCCCCCCCCCCC(=O)NCCO.CCCCCCCC/C=C\CCCCCCCC(=O)OC[C@H](COP(=O)([O-])[O-])OC(=O)CCCCCCC/C=C\CCCCCCCC.[H+]
Status: approved, chemically balanced.
Gene Ontology function: GO:0070290 N-acylphosphatidylethanolamine-specific phospholipase D activity
Specific form of: an N-acyl-1,2-diacyl-sn-glycero-3-phosphoethanolamine + H2O = an N-acylethanolamine + a 1,2-diacyl-sn-glycero-3-phosphate + H(+) (RHEA:33159)

Enzymes curated in Swiss-Prot (5 proteins, 5 organisms):
- Rattus norvegicus (Rat): Napepld, N-acyl-phosphatidylethanolamine-hydrolyzing phospholipase D (Q769K2; physiological direction left-to-right; experimental; PMID:16527816)
- Bos taurus (Bovine): NAPEPLD, N-acyl-phosphatidylethanolamine-hydrolyzing phospholipase D (Q58CN9; physiological direction left-to-right; by similarity)
- Homo sapiens (Human): NAPEPLD, N-acyl-phosphatidylethanolamine-hydrolyzing phospholipase D (Q6IQ20; physiological direction left-to-right; by similarity)
- Mus musculus (Mouse): Napepld, N-acyl-phosphatidylethanolamine-hydrolyzing phospholipase D (Q8BH82; physiological direction left-to-right; by similarity)
- Pongo abelii (Sumatran orangutan) (Pongo pygmaeus abelii): NAPEPLD, N-acyl-phosphatidylethanolamine-hydrolyzing phospholipase D (Q5RCU3; physiological direction left-to-right; by similarity)

Literature: PMID:16527816
